A human disease entry

## Genes
  (COFS1) ERCC6 (ERCC excision repair 6, chromatin remodeling factor)
  (COFS2) ERCC2 (ERCC excision repair 2, TFIIH core complex helicase subunit)
  (COFS3) ERCC5 (ERCC excision repair 5, endonuclease)
  (COFS4) ERCC1 (ERCC excision repair 1, endonuclease non-catalytic subunit)

## Pathways
  Nucleotide excision repair (hsa03420)

## Networks
  Nucleotide excision repair (nt06502)
  Interstrand crosslink repair (nt06508)

The disease described above: Cerebro-oculo-facio-skeletal syndrome
KEGG disease H02570
Category: Congenital malformation

Cerebro-oculo-facio-skeletal (COFS) syndrome is a rare autosomal recessive disorder with microcephaly, severe mental retardation, and death in childhood. COFS can result from mutations in ERCC1, ERCC2, ERCC5 and ERCC6.

## Classification
  Human diseases in ICD-11 classification > 20 Developmental anomalies > Multiple developmental anomalies or syndromes > LD2B  Syndromes with premature ageing appearance as a major feature
  Pathway-based classification of diseases > Replication and repair > nt06502  Nucleotide excision repair
  Pathway-based classification of diseases > Replication and repair > nt06508  Interstrand crosslink repair

## Cross-references
  ICD-11: LD2B
  MeSH: C562434 C565185 C565035
  OMIM: 214150 610756 616570 610758

## References
  Meira LB et al. Manitoba aboriginal kindred with original cerebro-oculo- facio-skeletal syndrome has a mutation in the Cockayne syndrome group B (CSB) gene. Am J Hum Genet 66:1221-8 (2000) PMID:10739753 [ERCC6]
  Graham JM Jr et al. Cerebro-oculo-facio-skeletal syndrome with a nucleotide excision-repair defect and a mutated XPD gene, with prenatal diagnosis in a triplet pregnancy. Am J Hum Genet 69:291-300 (2001) PMID:11443545 [ERCC2]
  Drury S et al. A novel homozygous ERCC5 truncating mutation in a family with prenatal arthrogryposis--further evidence of genotype-phenotype correlation. Am J Med Genet A 164A:1777-83 (2014) PMID:24700531 [ERCC5]
  Jaspers NG et al. First reported patient with human ERCC1 deficiency has cerebro-oculo-facio-skeletal syndrome with a mild defect in nucleotide excision repair and severe developmental failure. Am J Hum Genet 80:457-66 (2007) PMID:17273966 [ERCC1]
